Putrescine biosynthesis via agmatine pathway in Enterococcus faecalis (strain ATCC 700802 / V583)

Class: Amine and polyamine biosynthesis

Sub-pathway: putrescine from N-carbamoylputrescine (transferase route)
Step 1 of 1: Putrescine carbamoyltransferase, gene ptcA (EF_0732), UniProt Q837U7, EC 2.1.3.6
  N-carbamoylputrescine + phosphate + H(+) => carbamoyl phosphate + putrescine [RHEA:21936] PMID:17028272, PMID:22363663, PMID:4621632
  Regulation: Inhibited by spermidine (PubMed:116850). Inhibited by N-(phosphonoacetyl)-putrescine (PubMed:17028272, PubMed:22363663, PubMed:4621632). Inhibited by N-(phosphonoacetyl)-L-ornithine (PubMed:22363663).
  Location: Cytoplasm
  Function: Catalyzes the phosphorolysis of N-carbamoylputrescine to form carbamoyl phosphate and putrescine. Is involved in the degradation pathway of the polyamine agmatine. Also has weak activity with ornithine and cadaverine.
